EC 3.4.21.78: granzyme A (BRENDA) (part 1 of 2)
Reaction: Hydrolysis of proteins, including fibronectin, type IV collagen and nucleolin. Preferential cleavage: -Arg-/-, -Lys-/- >> -Phe-/- in small molecule substrates
Class: Hydrolases > Acting on peptide bonds (peptidases) > Serine endopeptidases
Synonyms: CTLA3, HuTPS, T-cell associated protease 1, Cytotoxic T lymphocyte serine protease, TSP-1, T-cell derived serine proteinase 1, Autocrine thymic lymphoma granzyme-like serine protease, CTL tryptase, H factor, Hanukkah factor, GrA, Gzma, GzmA/K, Gzm A

Protein in Homo sapiens: studied in [Odake 1991, Gershenfeld 1988, Simon 1994, Kummer 1996, Grossman 2004, Mahrus 2005, Zhu 2006, Martinvalet 2005, Shacklett 2004, Martinvalet 2008, Yoshikawa 2010, Van Damme 2010, Grodzovski 2011]; human [Spaeny-Dekking 2000, Bell 2003, Hink-Schauer 2003, Beresford 1997]; GZMM (P51124) [Bade 2005]; GZMA (P12544) [Vernooy 2007, Buzza 2006, Hochegger 2007, Kaiserman 2006, Myoumoto 2007, Kaiserman 2014, van den Boogaard 2016, Lee 2016, Cheuk 2017, van Daalen 2020]; GZMA (P12544) (affected individuals of familial chilblain lupus, an autosomal-dominant genodermatosis that is manifested in early childhood with ulcerating acral skin lesions associated with arthralgias and circulating antinuclear antibodies) [Lee-Kirsch 2007]; patients with amyotrophic lateral sclerosis [Ilzecka 2011]
Natural substrates and products in Homo sapiens: the enzyme may function as a common component necessary for lysis of target cells by cytotoxic T-lymphocytes and natural killer cells [Gershenfeld 1988]; overview: possible roles of granzyme A: 1. involvement in T or NK cell-mediated cytolysis, 2. in extravasation of T-lymphocytes, 3. in regulation of B cell growth, 4. in control of viral infection [Simon 1994]; most abundant protease in cytotoxic T lymphocytes, granzyme A pathway of cell-mediated cytotoxicity, produced as proenzyme, activated by the dipetidyl exopeptidase cathepsin C [Spaeny-Dekking 2000, Beresford 1997]; cell death-inducing serine protease [Bell 2003]; compared with granzyme B, granzyme A is minor effector of target cell lysis by natural killer cells [Mahrus 2005]; Ku70 double strand break repair protein + H2O -> ? (product: cleavage of Ku70 after R301, disrupting Ku complex binding to DNA and blocking of Ku70 antiapoptotic functions) [Zhu 2006]; extracellular enzyme is delivered to the cytosol by perforin, where it causes a rapid increase in reactive oxygen species and mitochondrial transmembrane potential loss, but does not cleave bid or cause apoptotic factor release. Mitochondrial effect is direct, does not require cytosol, and is insensitive to bcl-2 and caspase inhibition. Mitochondrial damage is an essential first step in killer cell granule-mediated pathways of apoptosis [Martinvalet 2005]; protein NDUFS3 + H2O -> ? (GzmA cleavage of native Ndufs3 disrupts complex I electron transport) [Martinvalet 2008]; histone H4 + H2O -> ? (histone H4 is a substrate for GzmA in staurosporine-induced cells) [Lee 2016]; NADH dehydrogenase (ubiquinone) Fe-S protein 3 + H2O -> ? [Lee 2016]
Substrates and products in Homo sapiens: Benzyloxycarbonyl-Arg thiobenzyl ester + H2O -> ? [Odake 1991]; benzyloxycarbonyl-Gly-Arg thiobenzyl ester + H2O -> benzyloxycarbonyl-Gly-Arg + phenylmethanethiol [Odake 1991]; benzyloxycarbonyl-Lys-thiobenzyl ester + H2O -> benzyloxycarbonyl-Lys + phenylmethanethiol [Odake 1991, Simon 1994, Beresford 1997]; D-(epsilon-Benzyloxycarbonyl)Lys-Pro-Arg 4-methylcoumarin 7-amide + H2O -> ? [Odake 1991]; Gly-Pro-Arg 4-methylcoumarin 7-amide + H2O -> ? [Odake 1991, Simon 1994]; Pro-Phe-Arg 4-methylcoumarin 7-amide + H2O -> ? [Odake 1991, Simon 1994]; Val-Pro-Arg 4-methylcoumarin 7-amide + H2O -> ? [Odake 1991]; Tosyl-Gly-Pro-Arg 4-nitroanilide + H2O -> ? [Simon 1994]; PSSCL + H2O -> Pro-Ser + Ser-Lys-Lys [Bell 2003]; N-alpha-benzyloxycarbonyl-Arg-SBzl + H2O -> ? [Hink-Schauer 2003]; Nalpha-benzyloxycarbonyl-Lys-SBzl + H2O -> Nalpha-benzyloxycarbonyl-Lys + phenylmethanethiol [Hink-Schauer 2003]; PHAPII + H2O -> ? [Hink-Schauer 2003]; Boc-Ala-Ala-Arg-SBzl + H2O -> ? (thioester substrate, recombinant granzyme A) [Beresford 1997]; Boc-Trp-Arg-SBzl + H2O -> ? (thioester substrate, recombinant granzyme A) [Beresford 1997]; CBZ-Lys-SBzl + H2O -> ? (thioester substrate, recombinant granzyme A) [Beresford 1997]; N-alpha-benzyloxycarbonyl-Arg-SBzl + H2O -> ? (thioester substrate, recombinant granzyme A) [Beresford 1997]; PHAPII + H2O -> ? (HLA-associated protein, cleaved by the recombinant enzyme at nanomolar concentrations) [Beresford 1997]; Suc-AAPR-p-nitroanilide + H2O -> ? [Mahrus 2005]; Ku70 double strand break repair protein + H2O -> ? (product: cleavage of Ku70 after R301, disrupting Ku complex binding to DNA) [Zhu 2006]; study to analyze importance of granzyme A in development of chronic obstructive pulmonary disease (COPD) [Vernooy 2007]; study to analyze the role of granzyme A in development of chronic obstructive pulmonary disease (COPD) [Vernooy 2007]; extracellular substrates of granzyme A and proposed functions summarized, pathological consequences of extracellular granzyme A in disease reviewed, role of anionic interactions in extracellular substrate binding summarized, evidence for the role of glycosaminoglycan-binding sites of granzyme A in extracellular matrix remodelling described [Buzza 2006]; 3-[4,5-dimethylthiazol-2-yl]-2,5-diphenyltetrazolium bromide + H2O -> ? (MTT, benzyloxy-carbonyl-Lys-thiobenzyl ester, standard MTT-assay measuring loss of mitochondrial respiration, interspecies differences of granzyme A between human and mouse analyzed, different cytotoxic potential identified) [Kaiserman 2006]
Substrates and products in Homo sapiens: interspecies differences of granzyme A between human and mouse analyzed by 51Cr-release assay, different cytotoxic potential identified [Kaiserman 2006]; studies on sensitivity to granzyme A-mediated cell death in chilblain lupus patients, less sensitivity to granzyme A-mediated apoptosis in cells carrrying the heterozygous missense mutation D18N in the 3'-5' DNA repair exonuclease TREX1 [Lee-Kirsch 2007]; protein NDUFS3 + H2O -> ? (GzmA accesses the mitochondrial matrix to cleave the complex I protein NDUFS3, an iron-sulfur subunit of the NADH:ubiquinone oxidoreductase complex I, after Lys56 to interfere with NADH oxidation and generate superoxide anions. NDUFS3 is cleaved in cells treated with GzmA and perforin in a dose-dependent manner. Human GzmA cleaves both human and mouse NDUFS3. GzmA induces caspase-independent increased reactive oxygen species) [Martinvalet 2008]; characterization of substrate specificity using an N-terminal peptide-centric proteomics technology. Among 260 cleavage sites, a basic residue at P1 position is favored, and P1 arginine is preferred over lysine. P4 shows a preference for Pro, Ala and Val. In P1' position, long linear amino acids with significant hydrophobic character are enriched. Gly is highly favored at P2' position. The substrate repertoires of granzyme A and granzyme B are partially overlapping [Van Damme 2010]; substrate specifiicty, comparison to the murine enzyme at the peptide and proteome-wide levels, overview [Kaiserman 2014]; histone H4 + H2O -> ? (the histone H4 N-terminal tail is cleaved by GzmA, the enzyme cleaves only deacetylated histone H4) [Lee 2016]
Activators (+) in Homo sapiens: stimulation with opsonized Escherichia coli or the bioincompatible haemodialysis membrane cuprophane reveals up-regulation of granzyme A expression at transcriptional and translational levels [Hochegger 2007]; glucocorticoid treatment markedly enhances granzyme A expression in glucocorticoid-sensitive but not in glucocorticoid-resistant cell lines [Myoumoto 2007]; treating cells with the Hsp90 inhibitor 17-allylaminogeldanamycin does not inhibit GzmA-induced reactive oxygen species, cell death, or SET cleavage and in fact enhances each of these downstream events [Martinvalet 2008]
Inhibitors (-) in Homo sapiens: (4-Amidinophenyl)-methanesulfonyl fluoride [Odake 1991]; 3,4-dichloroisocoumarin (poor) [Odake 1991]; Aprotinin [Odake 1991, Simon 1994]; benzamidine [Odake 1991, Simon 1994, Beresford 1997]; diisopropyl fluorophosphate [Odake 1991, Simon 1994]; Isocoumarins (mechanism-based isocoumarin inhibitors substituted with basic guanidino or isothiureidopropoxy groups) [Odake 1991]; leupeptin [Odake 1991, Simon 1994]; phenylmethanesulfonyl fluoride [Odake 1991, Simon 1994]; Alpha1-proteinase inhibitor [Simon 1994]; alpha2-Macroglobulin [Simon 1994]; antithrombin III [Simon 1994, Spaeny-Dekking 2000]; Soybean trypsin inhibitor [Simon 1994]; alpha-2-Macroglobulin [Spaeny-Dekking 2000]; phenylmethylsulfonyl fluoride [Spaeny-Dekking 2000]; ecotin has no effect [Bell 2003]; 3,4-dichloroisocoumarin (weak inhibition) [Beresford 1997]; C6H4CH2SO2-Gly-Pro(4-amidinophenylglycine)P(OPh)2 [Beresford 1997]; guanidinobenzoate [Beresford 1997]; isocoumarin [Beresford 1997]; p-guanidino-C6H4-COOC6H4-p-CN [Beresford 1997]; PhNH-CONH-CiTEtOIC (isocoumarinderivate, best inhibitor) [Beresford 1997]; phosphonate [Beresford 1997]; Bio-x-IGN(AmPhg)P-(Oph)2 (specific and irreversible inhibition both in vitro and in cells) [Mahrus 2005]; inhibited by the extracellular serpins anti-thrombin III and C1-inhibitor and by the non-serpin inhibitor alpha2-macroglobulin [Buzza 2006]; GzmA-mediated reactive oxygen species production and cell death are impaired in pseudo rho0 cells depleted of mitochondrial DNA. Expression of the K56A-NDUFS3 cleavage site mutant in 293T and K562 cells inhibits GzmA-mediated reactive oxygen species production and cell death [Martinvalet 2008]; rotenone (the complex I inhibitor hinders GzmA-mediated reactive oxygen species production and cell death) [Martinvalet 2008]; valinomycin (pretreatment of K562 cells with 16 nmol valinomycin inhibits GzmA and perforin-induced reactive oxygen species generation) [Martinvalet 2008]; substrate specificity-based screening for potential inhibitors from the intracellular serpin family, no enzyme inhibition by Serpinb6b [Kaiserman 2014]; histone H4 cleavage is blocked by the GzmA inhibitor nafamostat mesylate and by GzmA knockdown using siRNA. Recombinant histone H4 is treated with trichostatin A, an inhibitor of histone deacetylation, revealing that only untreated histones are digested by GzmA [Lee 2016]; nafamostat mesylate (complete inhibition of histone H4 cleavage) [Lee 2016]
KM in Homo sapiens: 0.105 mM for benzyloxycarbonyl-Gly-Arg thiobenzyl ester (human granzyme A) [Odake 1991]; 0.12 mM for benzyloxycarbonyl-Arg thiobenzyl ester (human granzyme A) [Odake 1991]; 0.19 mM for benzyloxycarbonyl-Lys thiobenzyl ester (human granzyme A) [Odake 1991]; 0.17 mM for Boc-Trp-Arg-SBzl (pH 7.5, 30°C) [Beresford 1997]; 0.177 mM for Z-Arg-SBzl (pH 7.5, 30°C) [Beresford 1997]; 0.767 mM for Z-Lys-SBzl (pH 7.5, 30°C) [Beresford 1997]; 0.887 mM for Boc-Ala-Ala-Arg-SBzl (pH 7.5, 30°C) [Beresford 1997]
kcat in Homo sapiens: 3.1 s-1 for Benzyloxycarbonyl-Lys-thiobenzyl ester (human granzyme A) [Odake 1991]; 5.83 s-1 for benzyloxycarbonyl-Gly-Arg thiobenzyl ester (human granzyme A) [Odake 1991]; 8.8 s-1 for benzyloxycarbonyl-Arg thiobenzyl ester (human granzyme A) [Odake 1991]; 3960 s-1 for Boc-Trp-Arg-SBzl (pH 7.5, 30°C) [Beresford 1997]; 4980 s-1 for Boc-Ala-Ala-Arg-SBzl (pH 7.5, 30°C) [Beresford 1997]; 22100 s-1 for Z-Lys-SBzl (pH 7.5, 30°C) [Beresford 1997]; 22140 s-1 for Z-Lys-SBzl (pH 7.5, 30°C) [Beresford 1997]; 30360 s-1 for Z-Arg-SBzl (pH 7.5, 30°C) [Beresford 1997]; 30400 s-1 for Z-Arg-SBzl (pH 7.5, 30°C) [Beresford 1997]
Specific activity in Homo sapiens: RNA accumulation and immunohistochemistry of granzyme A investigated [Vernooy 2007]; RNA accumulation and immunohistochemistry of granzyme A investigated, application of Laser capture dissection (LCM) to analyse accumulation of granzyme A in specific lung tissue [Vernooy 2007]; detection of extracellular granzyme A during disease reviewed, elevated levels during viral and bacterial infection, arthritis and other diseases [Buzza 2006]; constitutive expression in human PMNs shown by flow cytometry, Western blot, enzyme-linked immunosorbent assay and quantitative RT-PCR, up-regulation upon PMN stimulation shown [Hochegger 2007]; expression shown by flow cytometry, Western blot, enzyme-linked immunosorbent assay and quantitative RT-PCR, up-regulation of expression upon stimulation shown [Hochegger 2007]; expression shown by flow cytometry, Western blot, enzyme-linked immunosorbent assay and quantitative RT-PCR, up-regulation upon stimulation shown [Hochegger 2007]; ability of human and mouse granzyme A to kill human or mouse cells in the presence of perforin analyzed by standard MTT-assay and by 51Cr-release assay, recombinant and native proteins tested, cytotoxic potential between mouse and human granzyme A different [Kaiserman 2006]; ability of human and mouse granzyme A to kill human or mouse cells in the presence of perforin analyzed, recombinant and native proteins tested, cytotoxic potential between mouse and human granzyme A different [Kaiserman 2006]; glucocorticoid sensitivity among cell lines derived from acute lymphoblastic leukemia patients analyzed, correlation between glucocorticoid-induced apoptosis and glucocorticoid-induced mRNA expression of granzyme A shown [Myoumoto 2007]; studies on a corelation between the heterozygous missense mutation D18N in the 3'-5' DNA repair exonuclease TREX1 and the autoimmune disease chilblain lupus, granzyme A-mediated cytotoxicity assay described, less sensitivity to granzyme A-mediated cell death in cells carrying the D18N mutation of the 3'-5' DNA repair exonuclease TREX1 identified, association between loss of TREX1 enzyme activity and impaired granzyme A-mediated apoptosis demonstrated [Lee-Kirsch 2007]
Function in Homo sapiens: physiological function (recombinant GrA promotes release of interleukin IL-8 from A-549 cells, without involvement of protease-activated receptor-1. Release is inhibited by taxol) [Yoshikawa 2010]; evolution (the enzyme belongs to the granzyme serine protease family, key effector molecules expressed by cytotoxic lymphocytes. Peptide substrate specificity profile of mouse and human granzyme A, overview) [Kaiserman 2014]; physiological function (the human enzyme shows only slight cytotoxic potential in P815 mastocytoma target cells with streptolysin O) [Kaiserman 2014]; physiological function (granzyme A contributes to the early inflammatory response in the lung. Granzyme A (GzmA) impairs host defense during Streptococcus pneumoniae pneumonia, role of GzmA on the host response during pneumococcal pneumonia, overview) [van den Boogaard 2016]; physiological function (histone H4 is cleaved by granzyme A during staurosporine-induced cell death in B-lymphoid Raji cells. A fast-migrating histone H4 fragment is detected in cells undergoing staurosporine-induced cell death. Treatment with caspase inhibitors (inhibitors of caspase-6 (Z-VEID-FMK) and caspase-9 (Z-LEHD-FMK)) increases both cell death and histone H4 cleavage. The enzyme cleaves the N-terminal tail pf H4. The cleavage of the histone H4 tail by GzmA contributes to the disintegration of chromosomes during the cell death process. The SET complex is normally located in the endoplasmic reticulum, but it translocates to the nucleus in response to reactive oxygen species produced by GzmA-mediated cleavage of NADH dehydrogenase (ubiquinone) Fe-S protein 3. GzmA is mobilized in the nucleus where many of its known substrates reside. In the nucleus, GzmA digests three components of the SET complex: SET, high-mobility group protein B2, and apurinic/apyrimidinic endonuclease. SET is an inhibitor of the SET complex endonuclease NM23-H1. GzmA degrades the linker histone H1 and removes the tails from core histones H2 and H3, opening up the chromatin and making it accessible to nucleases) [Lee 2016]; metabolism (CD8 T cells in psoriasis skinlesions display a dominant expression of granzyme A (GzmA) over granzyme B in the absence of perforin expression. Signals recruiting GzmA+ T cells into the skin and triggers of GzmA expression in the context of chronic inflammation, Tc17-polarizing conditions favour development of GzmA+GzmB-Prf-CD8 T-cells in the context of psoriasis) [Cheuk 2017]; physiological function (interleukin-17 induced secretion of the cytokines interleukin-6, interleukin-8 and interleukin-23, whereas GzmA treatment alone does not induce secretion of inflammatory mediators. The combination of GzmA and interleukin-17 significantly increases the release of the proinflammatory chemokines CXCL 1, CXCL 12, and CCL 4 compared to interleukin-17 stimulation alone, but does not alter the levels of interleukin-17-induced cytokines interleukin-6, interleukin-8 and interleukin-23. GzmA neither promotes proliferation nor affects interleukin-17-induced keratinocyte differentiation status as measured by gene expression of MKI67, IVL, KRT16 or KRT10) [Cheuk 2017]
Function in Homo sapiens: physiological function (the enzyme is an extracellular modulator of inflammation. The presence and role of extracellular granzyme A (GrA) in several inflammatory diseases and the potential molecular mechanisms of extracellular GrA in augmenting inflammation is summarized) [van Daalen 2020]
Localisation in Homo sapiens: cytoplasm (of effector cells) [Simon 1994]; extracellular [Spaeny-Dekking 2000]; cytoplasmic vesicle [Hink-Schauer 2003]; cytoplasmic vesicle (intracellular granule) [Shacklett 2004]; extracellular (extracellular functions and mechanisms for escape into the extracellular environment reviewed) [Buzza 2006]; secretory granule (subcellular fractionation, granzyme A in peroxidase-negative granules identified) [Hochegger 2007]; mitochondrion [Martinvalet 2008]; endoplasmic reticulum [Lee 2016]; GzmA is mobilized in the nucleus [Lee 2016]; nucleus [Lee 2016]
Source tissue in Homo sapiens: T-lymphocyte (cytotoxic) [Odake 1991]; T-lymphocyte [Gershenfeld 1988, Kummer 1996, van den Boogaard 2016]; enriched cytoplasmic granules [Simon 1994]; T-lymphocyte (cee lysates, activated, including normal peripheral blood lymphocytes previously sensitized by interleukin 2 or nitrogen, not expressed by resting T-lymphocytes) [Simon 1994]; lymphocyte (cytotoxic lymphocyte subsets and T regulatory cells, most circulating CD56+8- NK cells and half of circulating CD8+ T lymphocytes coexpress both granzymes A and B. Activation of CD8+ T-lymphocytes with concanavalin A and of CD4+ T-lymphocytes with antibodies to CD3/CD28 or CD3/CD46 induces substantial expression of granzyme B, but not of granzyme A) [Grossman 2004]; lymphocyte (peripheral blood lymphocytes, similar distribution of enzyme, granzyme M and perforin. Expression in almost all CD16+CD56+ NK cells, CD3+CD56+ NKT cells and gammadelta T cells as well in 20-30% of all CD3+CD8+ Tc cells) [Bade 2005]; T-lymphocyte (rectal CD8+ T cell) [Shacklett 2004]; alveolar cell type II (primary type II pneumocytes and type II pneumocyte, from patients with chronic obstructive pulmonary disease, enriched by Laser capture microdissection (LCM)) [Vernooy 2007]; alveolar macrophage (peripheral lung tissue from patients with chronic obstructive pulmonary disease, enriched by Laser capture microdissection (LCM)) [Vernooy 2007]; natural killer cell (CD57+ natural killer cells) [Vernooy 2007]; T-lymphocyte (CD8+ cytotoxic T lymphocytes) [Vernooy 2007]; plasma [Buzza 2006]; HL-60 cell (no expression of granzyme A in promyelocytic cell line HL-60 identified) [Hochegger 2007]; leukocyte (whole-blood leucocyte preparation discriminating between the distinct subpopulations, expression in CD8+ CTLs and in CD56+ NK cells shown) [Hochegger 2007]; peripheral blood mononuclear cell (PBMCs, expression in) [Hochegger 2007]; polymorphonuclear leukocyte (PMNs, polymorphonuclear neutrophils, expression in CD15+ population identified, differentiated cell stage, phagocytic stimuli of PMNs increase expression) [Hochegger 2007]; HeLa cell (51Cr-release assay applied) [Kaiserman 2006]; JURKAT cell (standard MTT-assay applied) [Kaiserman 2006]; acute lymphoblastic leukemia cell line (acute lymphoblastic leukemia-derived cell line 697 used as a positive control, granzyme A mediated glucocorticoid-induced apoptosis shown) [Myoumoto 2007]; lymphoblastoid cell line (less sensitivity to granzyme A-mediated cell death in lymphoblastoid cells carrying the D18N mutation in the 3'-5' DNA repair exonuclease TREX1 identified) [Lee-Kirsch 2007]
Source tissue in Homo sapiens: A-549 cell [Yoshikawa 2010]; commercial preparation [Van Damme 2010]; serum [Ilzecka 2011]; lymphocyte [Kaiserman 2014]; bronchoalveolar lavage fluid (BALF, from community-acquired pneumonia (CAP) patients from the Streptococcus pneumoniae serotype 3-infected and contralateral uninfected side and in lung tissue slides from CAP patients and controls. In CAP patients, GzmA levels are increased in BALF obtained from the infected lung, expression analysis, overview) [van den Boogaard 2016]; culture condition:CD8+ cell (constitutive expression of granzyme A) [van den Boogaard 2016]; lung (human lungs show constitutive GzmA expression by both parenchymal and nonparenchymal cells) [van den Boogaard 2016]; granzyme A is produced by a variety of cell types involved in the immune response [van den Boogaard 2016]; natural killer cell (constitutive expression of granzyme A) [van den Boogaard 2016]; B-lymphocyte cell line [Lee 2016]; K-562 cell [Lee 2016]; RAJI cell [Lee 2016]; keratinocyte [Cheuk 2017]; neutrophil [Cheuk 2017]; skin [Cheuk 2017]; T-lymphocyte (CD8+ cell) [Cheuk 2017]
Post-translational modification in Homo sapiens: glycoprotein (proteoglycans containing glycosaminoglycan, various forms of extracellular granzyme A occur in vivo, the regulation of activity may be modified by proteoglycans) [Spaeny-Dekking 2000]
Variants in Homo sapiens: N153Q (molecular replacement) [Bell 2003]; S176A (mutated active site, does not cleave protein NDUFS3) [Martinvalet 2008]; construction of a chimeric protein IGA, consisting of interleukin IL-2 and granzyme A, using IL-2 as a targeting moiety and granzyme A as a killing moiety to overcome multidrug resistance MDR in anticancer therapy. The IGA chimeric protein enters the target sensitive and MDR cancer cells overexpressing IL-2 receptor and induces caspase 3-independent cell death. After its entry, IGA causes a decrease in the mitochondrial potential, and triggers translocation of nm23-H1, a granzyme A-dependent DNase, from the cytoplasm to the nucleus, where it causes single-strand DNA nicks, thus causing cell death. IGA is able to overcome MDR and kill cells resistant to chemotherapeutic drugs [Grodzovski 2011]; GzmA silencing by siRNA interference [Lee 2016]
Subunits in Homo sapiens: x * 25820, human, unglycosylated protein, calculated from nucleotide sequence [Gershenfeld 1988]; dimer (enzyme occurs as disulfide-linked homodimer of 60000 (mouse) and 50000 (human) with 2 catalytic sites, under reducing condition the MWs shift to 35000 and 25000, respectively) [Simon 1994]; dimer (only granzyme that forms a disulfide-linked homodimer) [Bell 2003, Hink-Schauer 2003, Beresford 1997]; oligomer [Bell 2003]
Molecular weight in Homo sapiens: 25820 Da (x * 25820, human, unglycosylated protein, calculated from nucleotide sequence) [Gershenfeld 1988]; 21000-30000 Da (gel filtration) [Spaeny-Dekking 2000]
pH optimum in Homo sapiens: 8 (Gly-Pro-Arg 4-methylcoumarin 7-amide, human enzyme) [Simon 1994]; 11 (tosyl-Gly-Pro-Arg 4-nitroanilide, human enzyme) [Simon 1994]; 7.5 (assay at) [Lee 2016]
Temperature optimum in Homo sapiens: 37 °C (assay at) [Lee 2016]
Stability in Homo sapiens: extracellular granzyme A circulates in the mature conformation and is bound to proteoglycans that protect it against inactivation by protease inhibitors [Spaeny-Dekking 2000]
Crystal structure in Homo sapiens: triclinic space group P1, a = 49.48 A, b = 94.55 A, c = 94.87 A [Hink-Schauer 2003]
Cloning in Homo sapiens: expression of human recombinant granzyme A zymogen and its activation by the cysteine proteinase cathepsin [Kummer 1996]; HepG2 cells infected with granzyme A recombinant vaccinia virus [Spaeny-Dekking 2000]; cDNA subcloned into the yeast vector pPICzalphaA and heterologously expressed in Pichia pastoris [Bell 2003]; bone marrow cDNA used to amplify Gzma by PCR [Hink-Schauer 2003]; granzyme A expressed in Escherichia coli BL21-DE3 as a proenzyme capable of in vitro activation by enterokinase [Beresford 1997]; K562 cells treated with perforin and recombinant human GzmA [Martinvalet 2008]; expression in Pichia pastoris [Yoshikawa 2010]; commercial preparation [Van Damme 2010]; expression in Escherichia coli [Grodzovski 2011]; recombinant enzyme expression in Pichia pastoris [Kaiserman 2014]; recombinant expression of His-tagged enzyme in Escherichia coli [Lee 2016]
Purification in Homo sapiens: recombinant enzyme [Bell 2003]; recombinant His-tagged enzyme from Escherichia coli by nickel affinity chromatography [Lee 2016]
Application in Homo sapiens: medicine (diagnosis tool, patients with various viral diseases or with rheumatic arthritis have elevated levels of circulating granzyme A) [Spaeny-Dekking 2000]; medicine (granzyme A is located in intracellular granules of rectal CD8+ T cells in healthy and HIV-1-positive individuals, while similar amounts of perforin RNA are detected in both groups, but perforin protein is absent in rectal tissue of HIV-1-positive individuals) [Shacklett 2004]; medicine (involvement of granzyme A in development of chronic obstructive pulmonary disease (COPD) shown, increased expression of granzyme A in type II pneumocytes indicated) [Vernooy 2007]; medicine (involvement of granzyme A in development of chronic obstructive pulmonary disease shown) [Vernooy 2007]; medicine (involvement of granzyme A in development of chronic obstructive pulmonary disease shown, increased expression of granzyme A in type II pneumocytes) [Vernooy 2007]; medicine (role of extracellular granzymes in disease reviewed) [Buzza 2006]; medicine (studies on the role of granzyme A in polymorphonuclear neutrophils (PMNs) in defence against invading pathogens) [Hochegger 2007]; medicine (investigation of glucocorticoid-induced expression of granzyme A as a potential early biomarker for personalized therapy of acute lymphoblastic leukemia patients) [Myoumoto 2007]; medicine (studies on the role of granzyme A-mediated cell death in the pathogenesis of familial chilblain lupus) [Lee-Kirsch 2007]; medicine (both GzmA and GzmB levels are significantly increased in serum of patients with patients with amyotrophic lateral sclerosis) [Ilzecka 2011]; medicine (construction of a chimeric protein IGA, consisting of interleukin IL-2 and granzyme A, using IL-2 as a targeting moiety and granzyme A as a killing moiety to overcome multidrug resistance MDR in anticancer therapy. The IGA chimeric protein enters the target sensitive and MDR cancer cells overexpressing IL-2 receptor and induces caspase 3-independent cell death. After its entry, IGA causes a decrease in the mitochondrial potential, and triggers translocation of nm23-H1, a granzyme A-dependent DNase, from the cytoplasm to the nucleus, where it causes single-strand DNA nicks, thus causing cell death. IGA is able to overcome MDR and kill cells resistant to chemotherapeutic drugs) [Grodzovski 2011]
Names used in Homo sapiens: GrA [Spaeny-Dekking 2000, Vernooy 2007, Buzza 2006, Yoshikawa 2010, van Daalen 2020]; Gzma [Bell 2003, Hink-Schauer 2003, Hochegger 2007, Myoumoto 2007, Lee-Kirsch 2007, Martinvalet 2008, Ilzecka 2011, van den Boogaard 2016, Lee 2016, Cheuk 2017]; Gzm A [Kaiserman 2014]

References:
[Odake 1991] Odake, S.; Kam, C.M.; Narasimhan, L.; Poe, M.; Blake, J.T.; Krahenbuhl, O.; Tschopp, J.; Powers, J.C. Human and murine cytotoxic T lymphocyte serine proteases: subsite mapping with peptide thioester substrates and inhibition of enzyme activity and cytolysis by isocoumarins (1991), Biochemistry, 30, 2217-2227.
[Gershenfeld 1988] Gershenfeld, H.K.; Hershberger, R.J.; Shows, T.B.; Weissman, I.L. Cloning and chromosomal assignment of a human cDNA encoding a T cell- and natural killer cell-specific trypsin-like serine protease (1988), Proc. Natl. Acad. Sci. USA, 85, 1184-1188.
[Simon 1994] Simon, M.M.; Kramer, M.D. Granzyme A (1994), Methods Enzymol., 244, 68-79.
[Kummer 1996] Kummer, J.A.; Kamp, A.M.; Citarella, F.; Horrevoets, A.J.G.; Hack, C.E. Expression of human recombinant granzyme A zymogen and its activation by the cysteine proteinase cathepsin C (1996), J. Biol. Chem., 271, 9281-9286.
[Spaeny-Dekking 2000] Spaeny-Dekking, E.H.A.; Kamp, A.M.; Froelich, C.J.; Hack, C.E. Extracellular granzyme A, complexed to proteoglycans, is protected against inactivation by protease inhibitors (2000), Blood, 95, 1465-1472.
[Bell 2003] Bell, J.K.; Goetz, D.H.; Mahrus, S.; Harris, J.L.; Fletterick, R.J.; Craik, C.S. The oligomeric structure of human granzyme A is a determinant of its extended substrate specificity (2003), Nat. Struct. Biol., 10, 527-534.
[Hink-Schauer 2003] Hink-Schauer, C.; Estebanez-Perpina, E.; Kurschus, F.C.; Bode, W.; Jenne, D.E. Crystal structure of the apoptosis-inducing human granzyme A dimer (2003), Nat. Struct. Biol., 10, 535-540.
[Beresford 1997] Beresford, P.J.; Kam, C.M.; Powers, J.C.; Lieberman, J. Recombinant human granzyme A binds to putative HLA-associated proteins and cleaves one of them (1997), Proc. Natl. Acad. Sci. USA, 94, 9285-9290.
[Grossman 2004] Grossman, W.J.; Verbsky, J.W.; Tollefsen, B.L.; Kemper, C.; Atkinson, J.P.; Ley, T.J. Differential expression of granzymes A and B in human cytotoxic lymphocyte subsets and T regulatory cells (2004), Blood, 104, 2840-2848.
[Mahrus 2005] Mahrus, S.; Craik, C.S. Selective chemical functional probes of granzymes A and B reveal granzyme B Is a major effector of natural killer cell-mediated lysis of target cells (2005), Chem. Biol., 12, 567-577.
[Zhu 2006] Zhu, P.; Zhang, D.; Chowdhury, D.; Martinvalet, D.; Keefe, D.; Shi, L.; Lieberman, J. Granzyme A, which causes single-stranded DNA damage, targets the double-strand break repair protein Ku70 (2006), EMBO Rep., 7, 431-437.
[Martinvalet 2005] Martinvalet, D.; Zhu, P.; Lieberman, J. Granzyme A induces caspase-independent mitochondrial damage, a required first step for apoptosis (2005), Immunity, 22, 355-370.
[Bade 2005] Bade, B.; Boettcher, H.E.; Lohrmann, J.; Hink-Schauer, C.; Bratke, K.; Jenne, D.E.; Virchow, J.C., Jr.; Luttmann, W. Differential expression of the granzymes A, K and M and perforin in human peripheral blood lymphocytes (2005), Int. Immunol., 17, 1419-1428.
[Shacklett 2004] Shacklett, B.L.; Cox, C.A.; Quigley, M.F.; Kreis, C.; Stollman, N.H.; Jacobson, M.A.; Andersson, J.; Sandberg, J.K.; Nixon, D.F. Abundant expression of granzyme A, but not perforin, in granules of CD8+ T cells in GALT: implications for immune control of HIV-1 infection (2004), J. Immunol., 173, 641-648.
[Vernooy 2007] Vernooy, J.H.; Moeller, G.M.; van Suylen, R.J.; van Spijk, M.P.; Cloots, R.H.; Hoet, P.H.; Pennings, H.J.; Wouters, E.F. Increased granzyme A expression in type II pneumocytes of patients with severe chronic obstructive pulmonary disease (2007), Am. J. Respir. Crit. Care Med., 175, 464-472.
[Buzza 2006] Buzza, M.S.; Bird, P.I. Extracellular granzymes: current perspectives (2006), Biol. Chem., 387, 827-837.
[Hochegger 2007] Hochegger, K.; Eller, P.; Huber, J.M.; Bernhard, D.; Mayer, G.; Zlabinger, G.J.; Rosenkranz, A.R. Expression of granzyme A in human polymorphonuclear neutrophils (2007), Immunology, 121, 166-173.
[Kaiserman 2006] Kaiserman, D.; Bird, C.H.; Sun, J.; Matthews, A.; Ung, K.; Whisstock, J.C.; Thompson, P.E.; Trapani, J.A.; Bird, P.I. The major human and mouse granzymes are structurally and functionally divergent (2006), J. Cell Biol., 175, 619-630.
[Myoumoto 2007] Myoumoto, A.; Nakatani, K.; Koshimizu, T.; Matsubara, H.; Adachi, S.; Tsujimoto, G. Glucocorticoid-induced granzyme A expression can be used as a marker of glucocorticoid sensitivity for acute lymphoblastic leukemia therapy (2007), J. Hum. Genet., 52, 328-333.
[Lee-Kirsch 2007] Lee-Kirsch, M.A.; Chowdhury, D.; Harvey, S.; Gong, M.; Senenko, L.; Engel, K.; Pfeiffer, C.; Hollis, T.; Gahr, M.; Perrino, F.W.; Lieberman, J.; Hubner, N. A mutation in TREX1 that impairs susceptibility to granzyme A-mediated cell death underlies familial chilblain lupus (2007), J. Mol. Med., 85, 531-537.
[Martinvalet 2008] Martinvalet, D.; Dykxhoorn, D.M.; Ferrini, R.; Lieberman, J. Granzyme A cleaves a mitochondrial complex I protein to initiate caspase-independent cell death (2008), Cell, 133, 681-692.
[Yoshikawa 2010] Yoshikawa, Y.; Hirayasu, H.; Tsuzuki, S.; Fushiki, T. Granzyme A and thrombin differentially promote the release of interleukin-8 from alveolar epithelial A549 cells (2010), Cytotechnology, 62, 325-332.
[Van Damme 2010] Van Damme, P.; Maurer-Stroh, S.; Hao, H.; Colaert, N.; Timmerman, E.; Eisenhaber, F.; Vandekerckhove, J.; Gevaert, K. The substrate specificity profile of human granzyme A (2010), Biol. Chem., 391, 983-997.
[Ilzecka 2011] Ilzecka, J. Granzymes A and B levels in serum of patients with amyotrophic lateral sclerosis (2011), Clin. Biochem., 44, 650-653.
[Grodzovski 2011] Grodzovski, I.; Lichtenstein, M.; Galski, H.; Lorberboum-Galski, H. IL-2-granzyme A chimeric protein overcomes multidrug resistance (MDR) through a caspase 3-independent apoptotic pathway (2011), Int. J. Cancer, 128, 1966-1980.
[Kaiserman 2014] Kaiserman, D.; Stewart, S.E.; Plasman, K.; Gevaert, K.; Van Damme, P.; Bird, P.I. Identification of Serpinb6b as a species-specific mouse granzyme A inhibitor suggests functional divergence between human and mouse granzyme A (2014), J. Biol. Chem., 289, 9408-9417.
[van den Boogaard 2016] van den Boogaard, F.E.; van Gisbergen, K.P.; Vernooy, J.H.; Medema, J.P.; Roelofs, J.J.; van Zoelen, M.A.; Endeman, H.; Biesma, D.H.; Boon, L.; Vant Veer, C.; de Vos, A.F.; van der Poll, T. Granzyme A impairs host defense during Streptococcus pneumoniae pneumonia (2016), Am. J. Physiol. Lung Cell Mol. Physiol., 311, L507-L516 .
[Lee 2016] Lee, P.; Park, B.; Chi, S.; Bae, K.; Kim, S.; Cho, S.; Kang, S.; Kim, J.; Park, S. Histone H4 is cleaved by granzyme A during staurosporine-induced cell death in B-lymphoid Raji cells (2016), BMB Rep., 49, 560-565 .
[Cheuk 2017] Cheuk, S.; Martini, E.; Bergh, K.; Chang, D.; Rethi, B.; Staehle, M.; Eidsmo, L. Granzyme A potentiates chemokine production in IL-17-stimulated keratinocytes (2017), Exp. Dermatol., 26, 824-827 .
[van Daalen 2020] van Daalen, K.R.; Reijneveld, J.F.; Bovenschen, N. Modulation of Inflammation by Extracellular Granzyme A (2020), Front. Immunol., 11, 931.